L-kynurenine degradation in Aspergillus fumigatus (strain ATCC MYA-4609 / CBS 101355 / FGSC A1100 / Af293) (Neosartorya fumigata)

Class: Amino-acid degradation

Sub-pathway: L-alanine and anthranilate from L-kynurenine
Step 1 of 1: Kynureninase 1, gene bna5-1, UniProt Q4X1D4, EC 3.7.1.3
  L-kynurenine + H2O = anthranilate + L-alanine + H(+) [RHEA:16813]
  3-hydroxy-L-kynurenine + H2O = 3-hydroxyanthranilate + L-alanine + H(+) [RHEA:25143]
  Cofactors: pyridoxal 5'-phosphate
  Location: Cytoplasm
  Function: Catalyzes the cleavage of L-kynurenine (L-Kyn) and L-3-hydroxykynurenine (L-3OHKyn) into anthranilic acid (AA) and 3-hydroxyanthranilic acid (3-OHAA), respectively.
  Evidence for the pathway: by sequence model
Step 1 of 1: Kynureninase 2, gene bna5-2, UniProt Q4WPN0, EC 3.7.1.3
  L-kynurenine + H2O = anthranilate + L-alanine + H(+) [RHEA:16813]
  3-hydroxy-L-kynurenine + H2O = 3-hydroxyanthranilate + L-alanine + H(+) [RHEA:25143]
  Cofactors: pyridoxal 5'-phosphate
  Location: Cytoplasm
  Function: Catalyzes the cleavage of L-kynurenine (L-Kyn) and L-3-hydroxykynurenine (L-3OHKyn) into anthranilic acid (AA) and 3-hydroxyanthranilic acid (3-OHAA), respectively.
  Evidence for the pathway: by sequence model
